Resveratrol (part 18 of 38)
Homo sapiens, Comparative Toxicogenomics Database, MeSH D000077185

- Resveratrol promotes the reaction [[TNF protein co-treated with bafilomycin A1] results in increased expression of MAP1LC3B protein alternative form] (PMID 24145604)
- SIRT1 protein affects the reaction [[TNF protein co-treated with Resveratrol] results in increased expression of MAP1LC3B protein alternative form] (PMID 24145604)
- [TNF protein co-treated with Resveratrol] results in increased expression of MAP1LC3B protein alternative form (PMID 24145604)
- [Plant Extracts co-treated with Resveratrol] results in decreased expression of MAP1LC3C mRNA (PMID 23557933)
- MAP2K1 protein inhibits the reaction [Resveratrol results in decreased expression of XRCC1 protein] (PMID 26046675)
- MAP2K5 protein promotes the reaction [Resveratrol results in increased expression of NOS3 mRNA] (PMID 19815564)
- MAP2K5 protein promotes the reaction [Resveratrol results in increased expression of THBD mRNA] (PMID 19815564)
- [Plant Extracts co-treated with Resveratrol] results in increased expression of MAP2K7 mRNA (PMID 23557933)
- Resveratrol inhibits the reaction [Oxygen deficiency results in increased expression of MAP3K1 mRNA] (PMID 23452621)
- [Plant Extracts co-treated with Resveratrol] results in increased expression of MAP3K2 mRNA (PMID 23557933)
- [Plant Extracts co-treated with Resveratrol] results in increased expression of MAP3K4 mRNA (PMID 23557933)
- [Plant Extracts co-treated with Resveratrol] results in increased expression of MAP3K5 mRNA (PMID 23557933)
- [Plant Extracts co-treated with Resveratrol] results in increased expression of MAP3K7 mRNA (PMID 23557933)
- [Plant Extracts co-treated with Resveratrol] results in decreased expression of MAP4K2 mRNA (PMID 23557933)
- [Plant Extracts co-treated with Resveratrol] results in increased expression of MAP4K3 mRNA (PMID 23557933)
- [Plant Extracts co-treated with Resveratrol] results in increased expression of MAP4K4 mRNA (PMID 23557933)
- [Plant Extracts co-treated with Resveratrol] results in increased expression of MAP4K5 mRNA (PMID 23557933)
- [Plant Extracts co-treated with Resveratrol] results in increased expression of MAP7D3 mRNA (PMID 23557933)
- [Plant Extracts co-treated with Resveratrol] results in increased expression of MAPDA mRNA (PMID 23557933)
- 2-(2-amino-3-methoxyphenyl)-4H-1-benzopyran-4-one inhibits the reaction [Resveratrol affects the localization of MAPK1 protein] (PMID 18446786)
- 2-(2-amino-3-methoxyphenyl)-4H-1-benzopyran-4-one inhibits the reaction [Resveratrol results in increased activity of MAPK1 protein] (PMID 18446786)
- 2-(2-amino-3-methoxyphenyl)-4H-1-benzopyran-4-one inhibits the reaction [Resveratrol results in increased expression of MAPK1 protein modified form] (PMID 18446786)
- 2-(2-amino-3-methoxyphenyl)-4H-1-benzopyran-4-one inhibits the reaction [Resveratrol results in increased phosphorylation of and results in increased activity of MAPK1 protein] (PMID 17689939, 20082299, 20696143)
- 2-(2-amino-3-methoxyphenyl)-4H-1-benzopyran-4-one inhibits the reaction [Resveratrol results in increased phosphorylation of and results in increased localization of and results in increased activity of MAPK1 protein] (PMID 11889192)
- 2-(2-amino-3-methoxyphenyl)-4H-1-benzopyran-4-one inhibits the reaction [Resveratrol results in increased phosphorylation of MAPK1 protein] (PMID 16814113, 17554206, 29242151)
- AG 1879 inhibits the reaction [Resveratrol results in increased phosphorylation of and results in increased activity of MAPK1 protein] (PMID 15615701)
- arginyl-glycyl-aspartic acid inhibits the reaction [Resveratrol results in increased phosphorylation of MAPK1 protein] (PMID 16790523)
- Fulvestrant inhibits the reaction [Resveratrol results in increased phosphorylation of and results in increased activity of MAPK1 protein] (PMID 17689939)
- MAPK1 protein affects the reaction [Resveratrol results in increased expression of PRF1 protein] (PMID 20082299)
- midostaurin affects the reaction [Resveratrol results in increased phosphorylation of and results in increased activity of and results in increased localization of MAPK1 protein] (PMID 15542774)
- PD168393 inhibits the reaction [Resveratrol results in increased phosphorylation of MAPK1 protein] (PMID 23527233)
- [Resveratrol affects the phosphorylation of SRC protein] affects the reaction [sodium arsenite results in increased activity of [MAPK1 protein co-treated with MAPK3 protein]] (PMID 22634503)
- Resveratrol affects the reaction [sodium arsenite results in increased activity of [MAPK3 protein co-treated with MAPK1 protein]] (PMID 22634503)
- Resveratrol analog inhibits the reaction [Calcimycin results in increased phosphorylation of and results in increased activity of MAPK1 protein] (PMID 18776917)
- Resveratrol analog inhibits the reaction [Hydrogen Peroxide results in increased phosphorylation of and results in increased activity of MAPK1 protein] (PMID 19038233)
- Resveratrol inhibits the reaction [Benzo(a)pyrene results in increased phosphorylation of MAPK1 protein] (PMID 33421718)
- Resveratrol inhibits the reaction [Estradiol results in increased expression of MAPK1 protein modified form] (PMID 18462857)
- Resveratrol inhibits the reaction [Glucose results in increased phosphorylation of MAPK1 protein] (PMID 38156429)
- Resveratrol inhibits the reaction [Hydrogen Peroxide results in increased phosphorylation of MAPK1 protein] (PMID 14623829)
- Resveratrol inhibits the reaction [Lipopolysaccharides results in increased phosphorylation of MAPK1 protein] (PMID 26335192)
- Resveratrol inhibits the reaction [lysophosphatidic acid results in increased phosphorylation of MAPK1 protein] (PMID 17919812)
- Resveratrol inhibits the reaction [N-Formylmethionine Leucyl-Phenylalanine results in increased phosphorylation of MAPK1 protein] (PMID 16212921)
- Resveratrol inhibits the reaction [NRG1 protein alternative form results in increased phosphorylation of MAPK1 protein] (PMID 17651959)
- Resveratrol inhibits the reaction [Particulate Matter results in increased phosphorylation of MAPK1 protein] (PMID 28495310)
- Resveratrol inhibits the reaction [PDGFB protein results in increased phosphorylation of and results in increased activity of MAPK1 protein] (PMID 16343977)
- Resveratrol inhibits the reaction [[Tetradecanoylphorbol Acetate co-treated with Calcimycin] results in increased phosphorylation of MAPK1 protein] (PMID 19416633)
- Resveratrol inhibits the reaction [Tetradecanoylphorbol Acetate results in increased phosphorylation of and results in increased activity of MAPK1 protein] (PMID 14739659)
- Resveratrol inhibits the reaction [Tetradecanoylphorbol Acetate results in increased phosphorylation of MAPK1 protein] (PMID 18647594)
- Resveratrol inhibits the reaction [TNF protein results in increased phosphorylation of and results in increased activity of MAPK1 protein] (PMID 16317118)
- [Resveratrol results in decreased activity of MAPK1 protein] inhibits the reaction [Tetradecanoylphorbol Acetate results in increased phosphorylation of and results in increased activity of MAPK3 protein] (PMID 14739659)
- Resveratrol results in decreased phosphorylation of and results in decreased activity of MAPK1 protein (PMID 16227395, 20677551, 20696143)
- Resveratrol results in increased activity of and results in increased phosphorylation of MAPK1 protein (PMID 21467134)
- Resveratrol results in increased expression of and results in increased phosphorylation of MAPK1 protein (PMID 23954321)
- Resveratrol results in increased phosphorylation of and results in increased activity of and affects the localization of MAPK1 protein (PMID 15542774)
- Resveratrol results in increased phosphorylation of and results in increased activity of MAPK1 protein (PMID 12690110, 15615701, 17554206)
- Resveratrol results in increased phosphorylation of and results in increased localization of and results in increased activity of MAPK1 protein (PMID 11889192)
- SB 203580 inhibits the reaction [Resveratrol results in increased phosphorylation of and results in increased activity of MAPK1 protein] (PMID 17689939)
- Staurosporine promotes the reaction [Resveratrol results in increased phosphorylation of and results in increased activity of and results in increased localization of MAPK1 protein] (PMID 15542774)
- Tetradecanoylphorbol Acetate inhibits the reaction [Resveratrol results in increased phosphorylation of and results in increased activity of and affects the localization of MAPK1 protein] (PMID 15542774)
- [U 0126 results in decreased activity of [MAPK1 protein co-treated with MAPK3 protein]] which results in decreased susceptibility to Resveratrol (PMID 21467134)
- [Plant Extracts co-treated with Resveratrol] results in decreased expression of MAPK11 mRNA (PMID 23557933)
- [Plant Extracts co-treated with Resveratrol] results in increased expression of MAPK14 mRNA (PMID 23557933)
- [Plant Extracts co-treated with Resveratrol] results in decreased expression of MAPK15 mRNA (PMID 23557933)
- 2-(2-amino-3-methoxyphenyl)-4H-1-benzopyran-4-one inhibits the reaction [Resveratrol affects the localization of MAPK3 protein] (PMID 18446786)
- 2-(2-amino-3-methoxyphenyl)-4H-1-benzopyran-4-one inhibits the reaction [Resveratrol results in increased activity of MAPK3 protein] (PMID 18446786)
- 2-(2-amino-3-methoxyphenyl)-4H-1-benzopyran-4-one inhibits the reaction [Resveratrol results in increased expression of MAPK3 protein modified form] (PMID 18446786)
- 2-(2-amino-3-methoxyphenyl)-4H-1-benzopyran-4-one inhibits the reaction [Resveratrol results in increased phosphorylation of and results in increased activity of MAPK3 protein] (PMID 17689939, 20082299, 20696143)
- 2-(2-amino-3-methoxyphenyl)-4H-1-benzopyran-4-one inhibits the reaction [Resveratrol results in increased phosphorylation of and results in increased localization of and results in increased activity of MAPK3 protein] (PMID 11889192)
- 2-(2-amino-3-methoxyphenyl)-4H-1-benzopyran-4-one inhibits the reaction [Resveratrol results in increased phosphorylation of MAPK3 protein] (PMID 16814113, 17554206, 29242151)
- AG 1879 inhibits the reaction [Resveratrol results in increased phosphorylation of and results in increased activity of MAPK3 protein] (PMID 15615701)
- arginyl-glycyl-aspartic acid inhibits the reaction [Resveratrol results in increased phosphorylation of MAPK3 protein] (PMID 16790523)
- Fulvestrant inhibits the reaction [Resveratrol results in increased phosphorylation of and results in increased activity of MAPK3 protein] (PMID 17689939)
- midostaurin affects the reaction [Resveratrol results in increased phosphorylation of and results in increased activity of and results in increased localization of MAPK3 protein] (PMID 15542774)
- PD168393 inhibits the reaction [Resveratrol results in increased phosphorylation of MAPK3 protein] (PMID 23527233)
- Resveratrol analog inhibits the reaction [Calcimycin results in increased phosphorylation of and results in increased activity of MAPK3 protein] (PMID 18776917)
- Resveratrol analog inhibits the reaction [Hydrogen Peroxide results in increased phosphorylation of and results in increased activity of MAPK3 protein] (PMID 19038233)
- Resveratrol inhibits the reaction [Benzo(a)pyrene results in increased phosphorylation of MAPK3 protein] (PMID 33421718)
- Resveratrol inhibits the reaction [Estradiol results in increased expression of MAPK3 protein modified form] (PMID 18462857)
- Resveratrol inhibits the reaction [Glucose results in increased phosphorylation of MAPK3 protein] (PMID 38156429)
- Resveratrol inhibits the reaction [Hydrogen Peroxide results in increased phosphorylation of MAPK3 protein] (PMID 14623829)
- Resveratrol inhibits the reaction [Lipopolysaccharides results in increased phosphorylation of MAPK3 protein] (PMID 26335192)
- Resveratrol inhibits the reaction [lysophosphatidic acid results in increased phosphorylation of MAPK3 protein] (PMID 17919812)
- Resveratrol inhibits the reaction [N-Formylmethionine Leucyl-Phenylalanine results in increased phosphorylation of MAPK3 protein] (PMID 16212921)
- Resveratrol inhibits the reaction [NRG1 protein alternative form results in increased phosphorylation of MAPK3 protein] (PMID 17651959)
- Resveratrol inhibits the reaction [Particulate Matter results in increased phosphorylation of MAPK3 protein] (PMID 28495310)
- Resveratrol inhibits the reaction [PDGFB protein results in increased phosphorylation of and results in increased activity of MAPK3 protein] (PMID 16343977)
- Resveratrol inhibits the reaction [[Tetradecanoylphorbol Acetate co-treated with Calcimycin] results in increased phosphorylation of MAPK3 protein] (PMID 19416633)
- Resveratrol inhibits the reaction [Tetradecanoylphorbol Acetate results in increased phosphorylation of and results in increased activity of MAPK3 protein] (PMID 14739659)
- Resveratrol inhibits the reaction [Tetradecanoylphorbol Acetate results in increased phosphorylation of MAPK3 protein] (PMID 18647594)
- Resveratrol inhibits the reaction [TNF protein results in increased phosphorylation of and results in increased activity of MAPK3 protein] (PMID 16317118)
- [Resveratrol results in decreased activity of MAPK3 protein] inhibits the reaction [Tetradecanoylphorbol Acetate results in increased phosphorylation of and results in increased activity of MAPK3 protein] (PMID 14739659)
- Resveratrol results in decreased phosphorylation of and results in decreased activity of MAPK3 protein (PMID 16227395, 20677551, 20696143)
- Resveratrol results in increased activity of and results in increased phosphorylation of MAPK3 protein (PMID 21467134)
- Resveratrol results in increased expression of and results in increased phosphorylation of MAPK3 protein (PMID 23954321)
- Resveratrol results in increased phosphorylation of and results in increased activity of and affects the localization of MAPK3 protein (PMID 15542774)
- Resveratrol results in increased phosphorylation of and results in increased activity of MAPK3 protein (PMID 12690110, 15615701, 17554206)
- Resveratrol results in increased phosphorylation of and results in increased localization of and results in increased activity of MAPK3 protein (PMID 11889192)
- SB 203580 inhibits the reaction [Resveratrol results in increased phosphorylation of and results in increased activity of MAPK3 protein] (PMID 17689939)
- Staurosporine promotes the reaction [Resveratrol results in increased phosphorylation of and results in increased activity of and results in increased localization of MAPK3 protein] (PMID 15542774)
- Tetradecanoylphorbol Acetate inhibits the reaction [Resveratrol results in increased phosphorylation of and results in increased activity of and affects the localization of MAPK3 protein] (PMID 15542774)
- [Plant Extracts co-treated with Resveratrol] results in decreased expression of MAPK4 mRNA (PMID 23557933)
- MAPK8 protein affects the reaction [Resveratrol results in increased expression of PRF1 protein] (PMID 20082299)
- MAPK8 protein affects the susceptibility to Resveratrol (PMID 20082299)
- [Plant Extracts co-treated with Resveratrol] results in increased expression of MAPK8 mRNA (PMID 23557933)
- pyrazolanthrone inhibits the reaction [Resveratrol results in increased phosphorylation of MAPK8 protein] (PMID 18347188)
- Resveratrol results in increased phosphorylation of and results in increased activity of MAPK8 protein (PMID 15217905, 18222423)
- [Plant Extracts co-treated with Resveratrol] results in decreased expression of MAPK8IP1 mRNA (PMID 23557933)
- [Plant Extracts co-treated with Resveratrol] results in increased expression of MAPK9 mRNA (PMID 23557933)
- pyrazolanthrone inhibits the reaction [Resveratrol results in increased phosphorylation of MAPK9 protein] (PMID 18347188)
- Resveratrol results in increased phosphorylation of and results in increased activity of MAPK9 protein (PMID 18222423)
- [Plant Extracts co-treated with Resveratrol] results in increased expression of MAPKAP1 mRNA (PMID 23557933)
- [Plant Extracts co-treated with Resveratrol] results in increased expression of MAPRE1 mRNA (PMID 23557933)
- [Plant Extracts co-treated with Resveratrol] results in decreased expression of MARCHF4 mRNA (PMID 23557933)
- [Plant Extracts co-treated with Resveratrol] results in increased expression of MARCHF5 mRNA (PMID 23557933)
- [Plant Extracts co-treated with Resveratrol] results in increased expression of MARCHF6 mRNA (PMID 23557933)
- [Plant Extracts co-treated with Resveratrol] results in increased expression of MARCHF7 mRNA (PMID 23557933)
- [Plant Extracts co-treated with Resveratrol] results in decreased expression of MARCHF9 mRNA (PMID 23557933)
- [Plant Extracts co-treated with Resveratrol] results in decreased expression of MARK4 mRNA (PMID 23557933)
- [Plant Extracts co-treated with Resveratrol] results in increased expression of MARS1 mRNA (PMID 23557933)
- [Plant Extracts co-treated with Resveratrol] results in decreased expression of MARVELD3 mRNA (PMID 23557933)
- [Plant Extracts co-treated with Resveratrol] results in decreased expression of MAS1L mRNA (PMID 23557933)
- [Plant Extracts co-treated with Resveratrol] results in decreased expression of MASP1 mRNA (PMID 23557933)
- [Plant Extracts co-treated with Resveratrol] results in decreased expression of MAST1 mRNA (PMID 23557933)
- [Plant Extracts co-treated with Resveratrol] results in decreased expression of MAST3 mRNA (PMID 23557933)
- [Coumestrol co-treated with Resveratrol] results in increased expression of MASTL mRNA (PMID 19167446)
- Resveratrol inhibits the reaction [MAT2B protein binds to MAT2A protein] (PMID 23814050)
- MAT2B mutant form inhibits the reaction [Resveratrol results in increased expression of SIRT1 protein] (PMID 23814050)
- [Resveratrol co-treated with NADP] binds to MAT2B protein (PMID 25526675)
- Resveratrol promotes the reaction [MAT2B protein binds to SIRT1 protein] (PMID 23814050)
- Resveratrol results in increased expression of and results in increased stability of MAT2B mRNA (PMID 23814050)
- Resveratrol results in increased expression of and results in increased stability of MAT2B protein (PMID 23814050)
- SIRT1 mutant form inhibits the reaction [Resveratrol results in increased expression of MAT2B mRNA] (PMID 23814050)
- SIRT1 mutant form inhibits the reaction [Resveratrol results in increased expression of MAT2B protein] (PMID 23814050)
- [Coumestrol co-treated with Resveratrol] results in decreased expression of MATN3 mRNA (PMID 19167446)
- [Plant Extracts co-treated with Resveratrol] results in decreased expression of MAZ mRNA (PMID 23557933)
- [Plant Extracts co-treated with Resveratrol] results in decreased expression of MBD6 mRNA (PMID 23557933)
- [Plant Extracts co-treated with Resveratrol] results in increased expression of MBLAC2 mRNA (PMID 23557933)
- [Plant Extracts co-treated with Resveratrol] results in increased expression of MBOAT1 mRNA (PMID 23557933)
- [Plant Extracts co-treated with Resveratrol] results in decreased expression of MBOAT7 mRNA (PMID 23557933)
- [Coumestrol co-treated with Resveratrol] results in increased expression of MCAM mRNA (PMID 19167446)
- [Plant Extracts co-treated with Resveratrol] results in increased expression of MCCC1 mRNA (PMID 23557933)
- [Plant Extracts co-treated with Resveratrol] results in increased expression of MCCC2 mRNA (PMID 23557933)
- [Plant Extracts co-treated with Resveratrol] results in increased expression of MCEE mRNA (PMID 23557933)
- [Plant Extracts co-treated with Resveratrol] results in increased expression of MCFD2 mRNA (PMID 23557933)
- [Plant Extracts co-treated with Resveratrol] results in decreased expression of MCHR1 mRNA (PMID 23557933)
- benzyloxycarbonylleucyl-leucyl-leucine aldehyde inhibits the reaction [Clofarabine promotes the reaction [Resveratrol results in decreased expression of MCL1 protein]] (PMID 25408576)
- benzyloxycarbonylleucyl-leucyl-leucine aldehyde inhibits the reaction [[Resveratrol co-treated with Clofarabine] results in decreased expression of MCL1 protein] (PMID 24924397)
- benzyloxycarbonylleucyl-leucyl-leucine aldehyde inhibits the reaction [Resveratrol promotes the reaction [Clofarabine results in decreased expression of MCL1 protein]] (PMID 25408576)
- benzyloxycarbonylleucyl-leucyl-leucine aldehyde promotes the reaction [[Resveratrol co-treated with Clofarabine] results in increased expression of MCL1 protein] (PMID 24924397)
- Clofarabine promotes the reaction [Resveratrol results in decreased expression of MCL1 protein] (PMID 25408576)
- MCL1 mutant form promotes the reaction [[Resveratrol co-treated with Clofarabine] results in increased cleavage of PARP1 protein] (PMID 24924397)
- [Resveratrol co-treated with Clofarabine co-treated with Cycloheximide] results in decreased expression of MCL1 protein (PMID 24924397)
- [Resveratrol co-treated with Clofarabine] results in decreased expression of MCL1 protein (PMID 24924397)
- [Resveratrol co-treated with Clofarabine] results in increased expression of MCL1 protein (PMID 24924397)
- Resveratrol inhibits the reaction [STAT3 protein results in increased expression of MCL1 protein] (PMID 16546976)
- Resveratrol promotes the reaction [Clofarabine results in decreased expression of MCL1 protein] (PMID 25408576)
- Resveratrol promotes the reaction [Erlotinib Hydrochloride results in decreased expression of MCL1 protein] (PMID 25895606)
- [Coumestrol co-treated with Resveratrol] results in increased expression of MCM10 mRNA (PMID 19167446)
- [Coumestrol co-treated with Resveratrol] results in increased expression of MCM2 mRNA (PMID 19167446)
- [Coumestrol co-treated with Resveratrol] results in increased expression of MCM3 mRNA (PMID 19167446)
- [Plant Extracts co-treated with Resveratrol] results in increased expression of MCM3AP-AS1 mRNA (PMID 23557933)
- [Coumestrol co-treated with Resveratrol] results in increased expression of MCM4 mRNA (PMID 19167446)
- [Coumestrol co-treated with Resveratrol] results in increased expression of MCM5 mRNA (PMID 19167446)
- [Coumestrol co-treated with Resveratrol] results in increased expression of MCM6 mRNA (PMID 19167446)
- [Coumestrol co-treated with Resveratrol] results in increased expression of MCM7 mRNA (PMID 19167446)
- [Plant Extracts co-treated with Resveratrol] results in increased expression of MCM7 mRNA (PMID 23557933)
- [Coumestrol co-treated with Resveratrol] results in increased expression of MCM8 mRNA (PMID 19167446)
- [Plant Extracts co-treated with Resveratrol] results in increased expression of MCM9 mRNA (PMID 23557933)
- [Plant Extracts co-treated with Resveratrol] results in increased expression of MCMBP mRNA (PMID 23557933)
- [Plant Extracts co-treated with Resveratrol] results in decreased expression of MCRIP1 mRNA (PMID 23557933)
- [Plant Extracts co-treated with Resveratrol] results in decreased expression of MDGA2 mRNA (PMID 23557933)
- [Plant Extracts co-treated with Resveratrol] results in increased expression of MDM1 mRNA (PMID 23557933)
- Capsaicin promotes the reaction [Resveratrol results in decreased expression of MDM2 protein] (PMID 19846903)
- [Plant Extracts co-treated with Resveratrol] results in increased expression of MDM2 mRNA (PMID 23557933)
- Resveratrol inhibits the reaction [TP53 protein binds to MDM2 protein] (PMID 15542774)
- Resveratrol promotes the reaction [Capsaicin results in decreased expression of MDM2 protein] (PMID 19846903)
- TP53 affects the reaction [Resveratrol results in decreased expression of MDM2 protein] (PMID 19846903)
- [Lipopolysaccharides co-treated with Resveratrol] results in decreased expression of ME1 mRNA (PMID 26667767)
- [Plant Extracts co-treated with Resveratrol] results in increased expression of ME1 mRNA (PMID 23557933)
- [Plant Extracts co-treated with Resveratrol] results in increased expression of ME2 mRNA (PMID 23557933)
- [Plant Extracts co-treated with Resveratrol] results in decreased expression of MEA1 mRNA (PMID 23557933)
- [Coumestrol co-treated with Resveratrol] results in decreased expression of MEAF6 mRNA (PMID 19167446)
- [Plant Extracts co-treated with Resveratrol] results in decreased expression of MECOM mRNA (PMID 23557933)
- [Plant Extracts co-treated with Resveratrol] results in increased expression of MED11 mRNA (PMID 23557933)
- [Plant Extracts co-treated with Resveratrol] results in increased expression of MED17 mRNA (PMID 23557933)
- [Plant Extracts co-treated with Resveratrol] results in increased expression of MED21 mRNA (PMID 23557933)
- [Plant Extracts co-treated with Resveratrol] results in increased expression of MED23 mRNA (PMID 23557933)
- [Plant Extracts co-treated with Resveratrol] results in decreased expression of MED25 mRNA (PMID 23557933)
- [Plant Extracts co-treated with Resveratrol] results in decreased expression of MED27 mRNA (PMID 23557933)
- [Plant Extracts co-treated with Resveratrol] results in increased expression of MED27 mRNA (PMID 23557933)
- [Plant Extracts co-treated with Resveratrol] results in increased expression of MED28 mRNA (PMID 23557933)
- [Plant Extracts co-treated with Resveratrol] results in increased expression of MED4 mRNA (PMID 23557933)
- [Plant Extracts co-treated with Resveratrol] results in increased expression of MED6 mRNA (PMID 23557933)
- [Plant Extracts co-treated with Resveratrol] results in increased expression of MED8 mRNA (PMID 23557933)
- [Plant Extracts co-treated with Resveratrol] results in decreased expression of MED9 mRNA (PMID 23557933)
- [Plant Extracts co-treated with Resveratrol] results in increased expression of MEFV mRNA (PMID 23557933)
- [Plant Extracts co-treated with Resveratrol] results in decreased expression of MEGF11 mRNA (PMID 23557933)
- [Coumestrol co-treated with Resveratrol] results in increased expression of MELK mRNA (PMID 19167446)
- [Plant Extracts co-treated with Resveratrol] results in decreased expression of MEOX1 mRNA (PMID 23557933)
- [Plant Extracts co-treated with Resveratrol] results in decreased expression of MESP1 mRNA (PMID 23557933)
- [Plant Extracts co-treated with Resveratrol] results in decreased expression of MET mRNA (PMID 23557933)
- [Resveratrol co-treated with Clofarabine] results in decreased expression of MET protein (PMID 23146690)
- [Plant Extracts co-treated with Resveratrol] results in increased expression of METAP1D mRNA (PMID 23557933)
- [Plant Extracts co-treated with Resveratrol] results in increased expression of METAP2 mRNA (PMID 23557933)
- [Plant Extracts co-treated with Resveratrol] results in increased expression of METTL14 mRNA (PMID 23557933)
- [Plant Extracts co-treated with Resveratrol] results in increased expression of METTL16 mRNA (PMID 23557933)
- [Plant Extracts co-treated with Resveratrol] results in increased expression of METTL23 mRNA (PMID 23557933)
- [Plant Extracts co-treated with Resveratrol] results in decreased expression of METTL26 mRNA (PMID 23557933)
- [Plant Extracts co-treated with Resveratrol] results in decreased expression of METTL27 mRNA (PMID 23557933)
- [Plant Extracts co-treated with Resveratrol] results in decreased expression of METTL6 mRNA (PMID 23557933)
- [Plant Extracts co-treated with Resveratrol] results in increased expression of METTL6 mRNA (PMID 23557933)
- [Plant Extracts co-treated with Resveratrol] results in decreased expression of MEX3B mRNA (PMID 23557933)
- [Plant Extracts co-treated with Resveratrol] results in decreased expression of MFAP2 mRNA (PMID 23557933)
- [Plant Extracts co-treated with Resveratrol] results in increased expression of MFAP3 mRNA (PMID 23557933)
- [Plant Extracts co-treated with Resveratrol] results in increased expression of MFN1 mRNA (PMID 23557933)
- [Plant Extracts co-treated with Resveratrol] results in increased expression of MFSD1 mRNA (PMID 23557933)
- [Lipopolysaccharides co-treated with Resveratrol] results in decreased expression of MGAT4A mRNA (PMID 26667767)
- [Coumestrol co-treated with Resveratrol] results in decreased expression of MGLL mRNA (PMID 19167446)
- [Plant Extracts co-treated with Resveratrol] results in increased expression of MGME1 mRNA (PMID 23557933)
- Resveratrol results in increased expression of and results in increased activity of MGMT protein (PMID 16950796)
- [Coumestrol co-treated with Resveratrol] results in increased expression of MGP mRNA (PMID 19167446)
- [Plant Extracts co-treated with Resveratrol] results in decreased expression of MIA mRNA (PMID 23557933)
- [Plant Extracts co-treated with Resveratrol] results in increased expression of MIA2 mRNA (PMID 23557933)
- [Plant Extracts co-treated with Resveratrol] results in increased expression of MIB1 mRNA (PMID 23557933)
- Caffeine inhibits the reaction [Resveratrol results in increased expression of MICA protein] (PMID 23445485)
- [Plant Extracts co-treated with Resveratrol] results in decreased expression of MICALL1 mRNA (PMID 23557933)
- [Coumestrol co-treated with Resveratrol] results in increased expression of MICB mRNA (PMID 19167446)
- [Plant Extracts co-treated with Resveratrol] results in increased expression of MIGA1 mRNA (PMID 23557933)
- [Plant Extracts co-treated with Resveratrol] results in increased expression of MINDY2 mRNA (PMID 23557933)
- [Plant Extracts co-treated with Resveratrol] results in increased expression of MIOS mRNA (PMID 23557933)
- [Plant Extracts co-treated with Resveratrol] results in decreased expression of MIOX mRNA (PMID 23557933)
- [Plant Extracts co-treated with Resveratrol] results in decreased expression of MIP mRNA (PMID 23557933)
- [Plant Extracts co-treated with Resveratrol] results in decreased expression of MIR105-1 mRNA (PMID 23557933)
- [Plant Extracts co-treated with Resveratrol] results in decreased expression of MIR1-1HG mRNA (PMID 23557933)
- Resveratrol inhibits the reaction [Glucose results in increased expression of MIR122 mRNA] (PMID 38156429)
- Resveratrol inhibits the reaction [Glucose results in decreased expression of MIR1231 mRNA] (PMID 38156429)
